Mazindol
Danio rerio, Comparative Toxicogenomics Database, MeSH D008454

Effects on cell and tissue processes:
- [Mazindol results in increased negative regulation of appetite] which results in decreased larval feeding behavior (PMID 24978347)
